# Autosomal Recessive Emery-Dreifuss Muscular Dystrophy
Organism: Homo sapiens
Source: DisGeNet, disease

Members (5):
EMD, LMNA, SYNE1, SYNE2, TMEM43